MIBiG BGC0001289: penisin

Organism: Paenibacillus ehimensis (NCBI taxon 79264)
Biosynthetic class: ribosomal, RiPP
Locus: KT934325.1
Annotation: completeness unknown, quality questionable.

Compounds
penisin: bioactivity: antibacterial

Genes, in cluster order
penA1 (ALR96377.1; 64 aa, + strand): putative lantibiotic peptide
penA2 (ALR96369.1; 63 aa, + strand): putative lantibiotic peptide
penB (ALR96370.1; 1040 aa, + strand): lanthionine biosynthesis protein. predicted role: biosynthetic; domains Lant_dehydr_N, Lanthipeptide_LanB_RRE, Lant_dehydr_C
penT (ALR96371.1; 625 aa, + strand): lantibiotic ABC transporter. predicted role: transport
penC (ALR96372.1; 454 aa, + strand): lanthionine biosynthesis cyclase. predicted role: biosynthetic; domains LANC_like
penD (ALR96373.1; 561 aa, - strand): dihydroxy-acid dehydratase
ALR96374.1 (97 aa, + strand): hypothetical protein
ALR96375.1 (105 aa, - strand): pectin degrading protein
ALR96376.1 (269 aa, - strand): transcriptional regulator. predicted role: regulatory

References: PMID 26574006, doi:10.1128/aac.01813-15